Organism: Homo sapiens

Regulation collected from pathway and interaction resources:
1. HIF1A (Hypoxia-inducible factor 1-alpha) regulates transcription of [this gene product] [HTRIdb; PMID 19828020]

Intercellular roles and location: ecm, extracellular, secreted

Target: VMO1
Identifier: Q7Z5L0
Protein name: Vitelline membrane outer layer protein 1 homolog